Organism: Mus musculus
Assembly: Heterotrimer

Components:
Prkaa1 (5'-AMP-activated protein kinase catalytic subunit alpha-1, UniProt Q5EG47), 1 copy
Prkag2 (5'-AMP-activated protein kinase subunit gamma-2, UniProt Q91WG5), 1 copy
Prkab1 (5'-AMP-activated protein kinase subunit beta-1, UniProt Q9R078), 1 copy

EC: 2.7.11.1, 2.7.11.26, 2.7.11.27, 2.7.11.31, RHEA:17989, RHEA:23172, RHEA:46608
Rhea reactions: RHEA:12801, RHEA:20333, RHEA:53904
Evidence: biological system reconstruction evidence based on homology evidence used in manual assertion (ECO:0005610)
References: PMID 30423971

Complex: AMPK complex, alpha1-beta1-gamma2 variant
Complex Portal accession: CPX-5849
Also called: AMPK complex; AMP-activated protein kinase complex

Energy sensor serine/threonine kinase that plays a key role in regulating cellular energy metabolism. Energy stress manifests as a drop in the ratio of adenosine triphosphate (ATP) to AMP/ADP, which activates AMPK's kinase activity, allowing it to upregulate ATP-generating catabolic pathways and to reduce energy-consuming catabolic pathways and cellular programs: inhibits protein, carbohydrate and lipid biosynthesis, as well as cell growth and proliferation. AMPK acts via direct phosphorylation of metabolic enzymes, and by longer-term effects via phosphorylation of transcription regulators.

Properties: Heterotrimer consisting of a catalytic alpha-subunit (Prkaa1 or Prkaa2), a scaffolding beta-subunit (Prkab1 or Prkab2) and a regulatory gamma-subunit (Prkag1, Prkag2 or Prkag3) subunits. The beta scaffolding subunit mediates AMPK assembly by bridging alpha and gamma subunits. Alterations in AMP/ATP ratio are sensed by the gamma subunit through four cystathionine beta-synthase (CBS) motifs forming three AMP binding sites, two of which are exchangeable with ATP. The alpha catalytic subunit contains an N-terminal Ser/Thr kinase domain (KD), a putative autoinhibitory domain (AID) and a C-terminal region required for beta subunit binding. AMPK is activated (approximately 1000-fold) via phosphorylation of a conserved threonine in the activation loop of the KD by upstream protein kinases. Binding of AMP to the non-catalytic gamma subunit results in allosteric activation, inducing phosphorylation on Thr-183 of the alpha subunit.

Gene Ontology: AMP-activated protein kinase activity (GO:0004679); cellular response to nutrient levels (GO:0031669); ATP binding (GO:0005524); nucleotide-activated protein kinase complex (GO:0031588); AMP binding (GO:0016208); [hydroxymethylglutaryl-CoA reductase (NADPH)] kinase activity (GO:0047322)